MNXR194370: reaction in the MetaNetX namespace

Reaction: preaustinoid A1 + 2-oxoglutarate + O2 = preaustinoid A2 + CO2 + succinate + H2O
Mass and charge balanced.
Compounds:
- preaustinoid A1 (MNXM108189; chebi:69026), C26H36O7, charge 0, SMILES C=C1[C@@]2(C)C[C@H]3[C@]4(C)CCC(=O)OC(C)(C)[C@H]4CC[C@]3(C)[C@]1(C(=O)OC)C(=O)[C@@](C)(O)C2=O
- 2-oxoglutarate (MNXM1368744; chebi:16810), C5H4O5, charge -2, SMILES O=C([O-])CCC(=O)C(=O)[O-]
- O2 (MNXM735438; chebi:15379), O2, charge 0, SMILES O=O
- preaustinoid A2 (MNXM1119413; chebi:156343), C26H34O7, charge 0, SMILES C=C1[C@@]2(C)C[C@H]3[C@]4(C)C=CC(=O)OC(C)(C)[C@H]4CC[C@]3(C)[C@]1(C(=O)OC)C(=O)[C@@](C)(O)C2=O
- CO2 (MNXM13; chebi:16526), CO2, charge 0, SMILES O=C=O
- succinate (MNXM25; chebi:30031), C4H4O4, charge -2, SMILES O=C([O-])CCC(=O)[O-]
- H2O (WATER; mnx:WATER), H2O, charge 0, SMILES [H]O[H]

The same reaction in each source database:
- Rhea 65132: preaustinoid A1 + 2-oxoglutarate + O2 = preaustinoid A2 + succinate + CO2 + H2O
